A compound

Properties
* Formula: C18H26ClN3
* Exact mass: 319.1815
* Mol weight: 319.87

Name of this compound: Chloroquine
KEGG compound C07625

Comment
* Same as: D02366

Cross-references
* CAS: 54-05-7
* PubChem: 9827
* ChEBI: 3638
* J-GLOBAL: J107.997B
